Organism: Homo sapiens
Source: UniProt tissue, tissue

Members (21):
- ADAM12, AKAP6, CHERP, CSRP3, DIXDC1, FBXO32, GET3, GLS, LGALS1, LMOD3, MBNL1, MYO18B, MYOF, NRAP, PALMD, TAFAZZIN, TINAGL1, TMUB1, TOR2A, UQCC6, YME1L1

Category: Cardiac